A drug

[Properties]
* Formula: C16H25NO2S. HCl
* Exact mass: 331.1373
* Mol weight: 331.90

[Efficacy]
* Antiarrhythmic, Antihypertensive, beta-Adrenergic receptor antagonist

[Targets]
* ADRB

[Pathways of the targets]
* Neuroactive ligand-receptor interaction (hsa04080)
* Adrenergic signaling in cardiomyocytes (hsa04261)

[Class]
* Cardiovascular agent
* DG01466  Adrenergic receptor antagonist
* DG01464  beta-Adrenergic receptor antagonist (Beta blocker)
* DG01653  Antiarrhythmics
* DG01806  Class II antiarrhythmic agent

This drug is Tertatolol hydrochloride.
KEGG drug D08572
Also called: Artex (TN)

[Classification]
* Anatomical Therapeutic Chemical (ATC) classification > C CARDIOVASCULAR SYSTEM > C07 BETA BLOCKING AGENTS > C07A BETA BLOCKING AGENTS > C07AA Beta blocking agents, non-selective > C07AA16 Tertatolol
* Drug groups > Cardiovascular agent > DG01466  Adrenergic receptor antagonist > DG01464  beta-Adrenergic receptor antagonist (Beta blocker) > DG00309  Tertatolol
* Drug groups > Cardiovascular agent > DG01653  Antiarrhythmics > DG01806  Class II antiarrhythmic agent > DG00309  Tertatolol
* Target-based classification of drugs > G Protein-coupled receptors > Rhodopsin family > Adrenaline > ADRB

[Comment]
* Propranolol derivative
* ATC code: C07AA16
* Chemical structure group: DG00309

[Cross-references]
* CAS: 33580-30-2
* PubChem: 96025256
* LigandBox: D08572
* NIKKAJI: J364.974A
